# FPGS
Organism: Homo sapiens
Identifier: Q05932
Protein name: Folylpolyglutamate synthase, mitochondrial

Regulation collected from pathway and interaction resources:
ETV6 (Transcription factor ETV6) represses transcription of FPGS [ExTRI, NTNU.Curated; PMID 20538338]
MYC (Myc proto-oncogene protein) induces transcription of FPGS [DoRothEA-A, HTRI, HTRIdb, RegNetwork, TRED, DoRothEA confidence A; PMID 12695333]
SP1 (Transcription factor Sp1) induces transcription of FPGS [ExTRI, TRRUST, DoRothEA confidence D; PMID 20072153]
Small molecules without a cited paper, each acts on FPGS: 3385 [CancerDrugsDB]

Intercellular roles and location: intracellular, transmembrane